# Kyphosis deformity of spine
Organism: Homo sapiens
Source: DisGeNet, disease

Members (5):
1. LTBP3, PARP1, PLOD1, SLC26A2, SLC39A13